moxidectin
Drosophila melanogaster, Comparative Toxicogenomics Database, MeSH C027837

Interactions in context:
- moxidectin inhibits the reaction [1-(4-ethynylphenyl)-4-propyl-2,6,7-trioxabicyclo(2.2.2)octane binds to RDL protein] (PMID 7885191)
